LOX1, lipoxygenase 1 (Arabidopsis thaliana)

Lipid-related gene in the LIPID MAPS Proteome Database (LMP010535). Gene ID 841944. UniProt Q06327.

Synonyms: ARABIDOPSIS LIPOXYGENASE 1; ATLOX1; LIPOXYGENASE; lipoxygenase 1; LOX1
Alternate names: lipoxygenase 1
EC Number: 1.13.11.58
Summary: lipoxygenase, a defense gene conferring resistance Xanthomonas campestris
Catalytic Activity: Linoleate + O(2) = (9S,10E,12Z)-9-hydroperoxy- 10,12-octadecadienoate. {ECO:0000269 PubMed:17369372, ECO:0000269 PubMed:18949503}.
Cofactor: Name=Fe cation; Xref=ChEBI:CHEBI:24875; Evidence={ECO:0000255 PROSITE-ProRule:PRU00726}; Note=Binds 1 Fe cation per subunit. Iron is tightly bound. {ECO:0000255 PROSITE-ProRule:PRU00726};
Disruption Phenotype: Increment in the number of lateral roots, and moderate increase in the length of the primary root. {ECO:0000269 PubMed:17369372}.
Function: 9S-lipoxygenase that can use linoleic acid or linolenic acid as substrates. Plant lipoxygenases may be involved in a number of diverse aspects of plant physiology including growth and development, pest resistance, and senescence or responses to wounding. Catalyzes the hydroperoxidation of lipids containing a cis,cis-1,4-pentadiene structure. Function as regulators of root development by controlling the emergence of lateral roots. {ECO:0000269 PubMed:17369372, ECO:0000269 PubMed:18949503}.
Induction: By pathogens (e.g. Pseudomonas syringae), wounding, abscisic acid (ABA) and methyl jasmonate (MeJA). Higher levels in light than in dark conditions. {ECO:0000269 PubMed:12232208, ECO:0000269 PubMed:7506426}.
Pathway: Lipid metabolism; oxylipin biosynthesis. {ECO:0000255 PROSITE-ProRule:PRU00726}.
Similarity: Belongs to the lipoxygenase family. {ECO:0000305}.
Similarity: Contains 1 lipoxygenase domain. {ECO:0000255 PROSITE- ProRule:PRU00726}.
Similarity: Contains 1 PLAT domain. {ECO:0000255 PROSITE- ProRule:PRU00152}.
Subcellular Location: Cytoplasm.
Subunit: Monomer.
Tissue Specificity: Seedlings, roots, leaves, and flowers (at protein level). {ECO:0000269 PubMed:12232208, ECO:0000269 PubMed:17369372, ECO:0000269 PubMed:7506426, ECO:0000269 Ref.7}.
KEGG pathways: Linoleic acid metabolism
Reactome pathways: Arachidonic acid metabolism; Synthesis of 15-eicosatetraenoic acid derivatives
GO function: iron ion binding (IEA); linoleate 13S-lipoxygenase activity (IEA); linoleate 9S-lipoxygenase activity (IDA)
GO process: lateral root formation (IMP); lipid oxidation (IDA); oxylipin biosynthetic process (IEA); response to abscisic acid (IEP); response to jasmonic acid (IEP); root development (IMP)
GO component: plastid (IDA)
Domains: Lipase/lipooxygenase, PLAT/LH2; Lipoxygenase; Lipoxygenase, C-terminal; Lipoxygenase, conserved site; Lipoxygenase, domain 3; Lipoxygenase, iron binding site; Lipoxygenase, plant; PLAT/LH2 domain